Pathway figure: Emerging Roles and Therapeutic Implications of Epigenetic Modifications in Ovarian Cancer
Paper: The Emerging Roles and Therapeutic Implications of Epigenetic Modifications in Ovarian Cancer. Yu Wang, et al. Front Endocrinol (Lausanne). 2022;13:863541. PMC9127157, F5
Automatic matches of the figure's words to Homo sapiens gene names (unchecked): CTNNB1, IFNG, HOTAIR, HOXA7, BRCA1
Automatic matches of the figure's words to Mus musculus gene names (unchecked): Ctnnb1, ac, Ifng, Hotair, Hoxa7, Pt, Hma, Brca1

Caption: Targeting the OC epigenome and overcoming drug resistance in OC. (A) Platinum therapy combined with DNA methyltransferase inhibitors (DNMTis) and histone deacetylation inhibitors (HDACis) has been used for chemotherapeutic sensitization. (B) Overcoming OC drug resistance by targeting certain ncRNAs. (C) DNMTi and HDACi increased the responsiveness of OC to immune checkpoint therapy by reducing the immunosuppressive milieu via the type I IFN signaling pathway. PT, platinum; 5-aza-dC, 5-aza-2-deoxy-cytidine; HMA, hypomethylating agent; PD-1, programmed death protein 1; PD-L1, programmed death ligand 1.
